MNXR197075: reaction in the MetaNetX namespace

Reaction: 2,3',4,6-tetrahydroxybenzophenone (MNXM3153) + a reduced flavin (MNXM728238) + O2 (MNXM735438) = an oxidized flavin (MNXM729100) + gentisein (MNXM9537) + 2 H2O (WATER)
Not balanced or not checked.
Compounds:
- 2,3',4,6-tetrahydroxybenzophenone (MNXM3153; chebi:77647), C13H9O5, charge -1, SMILES O=C(C1=CC(O)=CC=C1)C1=C(O)C=C(O)C=C1[O-]
- a reduced flavin (MNXM728238; chebi:62787), C12H11N4O2*, charge 0, SMILES [*]N1C2=CC(C)=C(C)C=C2NC2=C1NC(=O)NC2=O
- O2 (MNXM735438; chebi:15379), O2, charge 0, SMILES O=O
- an oxidized flavin (MNXM729100; chebi:60531), C12H8N4O2*, charge -1, SMILES [*]N1C2=CC(C)=C(C)C=C2N=C2C(=O)[N-]C(=O)N=C21
- gentisein (MNXM9537; chebi:5323), C13H8O5, charge 0, SMILES O=C1C2=CC(O)=CC=C2OC2=C1C(O)=CC(O)=C2
- H2O (WATER; mnx:WATER), H2O, charge 0, SMILES [H]O[H]
EC numbers: 1.14.14

The same reaction in each source database:
- MetaCyc RXN-7483: 2,3',4,6-tetrahydroxybenzophenone + a reduced [NADPH-hemoprotein reductase] + dioxygen => 1,3,7-trihydroxyxanthone + an oxidized [NADPH-hemoprotein reductase] + 2 H2O + H+
